Curated chemical-gene interactions, Comparative Toxicogenomics Database
Organism: Oryctolagus cuniculus

Interactions in context:
- the compound inhibits the reaction [Mechlorethamine results in increased expression of MMP9 protein] (PMID 29174984)
- the compound inhibits the reaction [Mechlorethamine results in increased expression of PTGS2 protein] (PMID 29174984)
- the compound inhibits the reaction [Mechlorethamine results in increased expression of VEGFA protein] (PMID 29174984)

Effects on cell and tissue processes:
- the compound inhibits the reaction [Mechlorethamine results in increased apoptotic process], in Cornea, Epithelial Cells (PMID 29174984)

Compound: Silybin (MeSH D000077385)
